Curated chemical-gene interactions, Comparative Toxicogenomics Database
Organism: organism not stated

The compound results in decreased activity of protein:
- ACE (PMID 16327016)

Interactions in context:
- the compound inhibits the reaction [ACE protein results in increased degradation of KNG1 protein modified form] (PMID 2008223)
- the compound inhibits the reaction [ACE protein results in increased degradation of TAC1 protein modified form] (PMID 2008223)
- AGT protein alternative form inhibits the reaction [the compound results in decreased susceptibility to Phenylephrine] (PMID 2899445)
- AGT protein alternative form inhibits the reaction [the compound results in decreased susceptibility to Xylazine] (PMID 2899445)
- AGT protein alternative form results in decreased susceptibility to the compound (PMID 2899445)

Effects on cell and tissue processes:
- AGT protein alternative form inhibits the reaction [the compound inhibits the reaction [Xylazine results in increased regulation of blood pressure]], in Blood Vessels (PMID 2899445)
- AGT protein alternative form inhibits the reaction [the compound results in decreased regulation of blood pressure], in Blood Vessels (PMID 2899445)
- Hydrochlorothiazide promotes the reaction [the compound results in decreased regulation of blood pressure], in Cardiovascular System (PMID 2994984)
- Methyldopa promotes the reaction [the compound results in decreased regulation of blood pressure], in Cardiovascular System (PMID 2994984)
- Timolol promotes the reaction [the compound results in decreased regulation of blood pressure], in Cardiovascular System (PMID 2994984)
- AGT protein alternative form inhibits the reaction [the compound inhibits the reaction [Phenylephrine results in increased vasoconstriction]], in Testis (PMID 2899445)
- AGT protein alternative form inhibits the reaction [the compound inhibits the reaction [Xylazine results in increased vasoconstriction]], in Kidney (PMID 2899445)
- AGT protein alternative form inhibits the reaction [the compound inhibits the reaction [Xylazine results in increased vasoconstriction]], in Testis (PMID 2899445)
- AGT protein alternative form inhibits the reaction [the compound inhibits the reaction [Xylazine results in increased vasoconstriction]], in Adipose Tissue (PMID 2899445)
- AGT protein alternative form inhibits the reaction [the compound inhibits the reaction [Xylazine results in increased vasoconstriction]], in Gastrointestinal Tract (PMID 2899445)
- AGT protein alternative form inhibits the reaction [the compound results in increased vasoconstriction], in Lung (PMID 2899445)
- AGT protein alternative form inhibits the reaction [the compound results in increased vasoconstriction], in Testis (PMID 2899445)
- AGT protein alternative form inhibits the reaction [the compound results in increased vasoconstriction], in Liver (PMID 2899445)
- AGT protein alternative form inhibits the reaction [the compound results in increased vasodilation], in Kidney, Blood Vessels (PMID 2899445)
- AGT protein alternative form inhibits the reaction [the compound results in increased vasodilation], in Epididymis, Adipose Tissue (PMID 2899445)
- AGT protein alternative form inhibits the reaction [the compound results in increased vasodilation], in Mesentery (PMID 2899445)
- AGT protein alternative form inhibits the reaction [the compound results in increased vasodilation], in Pancreas (PMID 2899445)

Compound: Enalapril (MeSH D004656)
